Isopentenyl diphosphate biosynthesis via DXP pathway in Thermosynechococcus vestitus (strain NIES-2133 / IAM M-273 / BP-1)

Class: Isoprenoid biosynthesis

Sub-pathway: isopentenyl diphosphate from 1-deoxy-D-xylulose 5-phosphate
Step 1 of 6: 1-deoxy-D-xylulose 5-phosphate reductoisomerase, gene dxr (tlr1040), UniProt Q8DK30, EC 1.1.1.267
  1-deoxy-D-xylulose 5-phosphate + NADPH + H(+) => 2-C-methyl-D-erythritol 4-phosphate + NADP(+) [RHEA:13717]
  Cofactors: Mg(2+), Mn(2+)
  Evidence for the pathway: by sequence model
Step 2 of 6: 2-C-methyl-D-erythritol 4-phosphate cytidylyltransferase, gene ispD (tlr0605), UniProt Q8DL91, EC 2.7.7.60
  2-C-methyl-D-erythritol 4-phosphate + CTP + H(+) = 4-CDP-2-C-methyl-D-erythritol + diphosphate [RHEA:13429]
  Function: Catalyzes the formation of 4-diphosphocytidyl-2-C-methyl-D-erythritol from CTP and 2-C-methyl-D-erythritol 4-phosphate (MEP).
  Evidence for the pathway: by sequence model
Step 3 of 6: 4-diphosphocytidyl-2-C-methyl-D-erythritol kinase, gene ispE (tll0500), UniProt Q8DLJ1, EC 2.7.1.148
  4-CDP-2-C-methyl-D-erythritol + ATP = 4-CDP-2-C-methyl-D-erythritol 2-phosphate + ADP + H(+) [RHEA:18437]
  Function: Catalyzes the phosphorylation of the position 2 hydroxy group of 4-diphosphocytidyl-2C-methyl-D-erythritol.
  Evidence for the pathway: by sequence model
Step 4 of 6: 2-C-methyl-D-erythritol 2,4-cyclodiphosphate synthase, gene ispF (tlr2035), UniProt Q8DHC4, EC 4.6.1.12
  4-CDP-2-C-methyl-D-erythritol 2-phosphate = 2-C-methyl-D-erythritol 2,4-cyclic diphosphate + CMP [RHEA:23864]
  Cofactors: a divalent metal cation
  Evidence for the pathway: by sequence model
Step 5 of 6: 4-hydroxy-3-methylbut-2-en-1-yl diphosphate synthase (ferredoxin), gene ispG (tlr0996), UniProt Q8DK70, EC 1.17.7.1
  (2E)-4-hydroxy-3-methylbut-2-enyl diphosphate + 2 oxidized [2Fe-2S]-[ferredoxin] + H2O = 2-C-methyl-D-erythritol 2,4-cyclic diphosphate + 2 reduced [2Fe-2S]-[ferredoxin] + H(+) [RHEA:26119] PMID:15792953
  Cofactors: [4Fe-4S] cluster
  Function: Converts 2C-methyl-D-erythritol 2,4-cyclodiphosphate (ME-2,4cPP) into 1-hydroxy-2-methyl-2-(E)-butenyl 4-diphosphate, using ferredoxin I (PetF) as the reducing agent.
  Evidence for the pathway: by sequence model
Step 6 of 6: 4-hydroxy-3-methylbut-2-enyl diphosphate reductase, gene ispH (tlr1041), UniProt Q8DK29, EC 1.17.7.4
  isopentenyl diphosphate + 2 oxidized [2Fe-2S]-[ferredoxin] + H2O = (2E)-4-hydroxy-3-methylbut-2-enyl diphosphate + 2 reduced [2Fe-2S]-[ferredoxin] + 2 H(+) [RHEA:24488]
  dimethylallyl diphosphate + 2 oxidized [2Fe-2S]-[ferredoxin] + H2O = (2E)-4-hydroxy-3-methylbut-2-enyl diphosphate + 2 reduced [2Fe-2S]-[ferredoxin] + 2 H(+) [RHEA:24825]
  Cofactors: [4Fe-4S] cluster
  Evidence for the pathway: by sequence model
